Organism: Arabidopsis thaliana
Category: Metabolite Pathway / Metabolic

Summary:
L-malic acid is metabolized through 3 possible ways: NAD driven malate dehydrogenase resulting in oxalacetic acid, NADP driven malate dehydrogenase B resulting pyruvic acid or malate dehydrogenase, NAD-requiring resulting in pyruvic acid. Oxalacetic acid is processed by phosphoenolpyruvate carboxykinase (ATP driven) while pyruvic acid is processed by phosphoenolpyruvate synthetase resulting in phosphoenolpyruvic acid. This compound is dehydrated by enolase resulting in an 2-phosphoglyceric acid. This compound is then isomerized by 2,3-bisphosphoglycerate-independent phosphoglycerate mutase resulting in a 3-phosphoglyceric acid which is phosphorylated by an ATP driven phosphoglycerate kinase resulting in an glyceric acid 1,3-biphosphate. This compound undergoes an NADH driven glyceraldehyde 3-phosphate dehydrogenase reaction resulting in a D-Glyceraldehyde 3-phosphate which is first isomerized into dihydroxyacetone phosphate through an triosephosphate isomerase. D-glyceraldehyde 3-phosphate and Dihydroxyacetone phosphate react through a fructose biphosphate aldolase protein complex resulting in a fructose 1,6-biphosphate. This compound is metabolized by a fructose-1,6-bisphosphatase resulting in a Beta-D-fructofuranose 6-phosphate which is then isomerized into a Beta-D-glucose 6-phosphate through a glucose-6-phosphate isomerase.

Proteins:
Malate dehydrogenase, cytoplasmic (c-NAD-MDH1, P93819); Triosephosphate isomerase, cytosolic (CTIMC, P48491); NAD-dependent malic enzyme 1, mitochondrial (NAD-ME1, Q9SIU0)

Metabolites:
2-Phosphoglyceric acid; 3-Phosphoglyceric acid; Adenosine diphosphate; Adenosine monophosphate; Adenosine triphosphate; Carbon dioxide; D-Glyceraldehyde 3-phosphate; Dihydroxyacetone phosphate; Fructose 1,6-bisphosphate; Glyceric acid 1,3-biphosphate; Hydrogen Ion; L-Malic acid; NAD; NADH; NADP; NADPH; Oxalacetic acid; Phosphate; Phosphoenolpyruvic acid; Pyruvic acid; Water; β-D-Glucose 6-phosphate; β-D-fructofuranose 6-phosphate

Reactions:
1. L-Malic acid + NAD => NADH + Pyruvic acid + Carbon dioxide; catalyst: malate dehydrogenase, NAD-requiring (NAD-ME1); EC 1.1.1.38
2. L-Malic acid + NADP => Pyruvic acid + Carbon dioxide + NADPH; catalyst: malate dehydrogenase B (NAD-ME1); EC 1.1.1.40
3. Dihydroxyacetone phosphate <=> D-Glyceraldehyde 3-phosphate; catalyst: Triosephosphate isomerase (CTIMC); EC 5.3.1.1
4. Dihydroxyacetone phosphate + D-Glyceraldehyde 3-phosphate => Fructose 1,6-bisphosphate; catalyst: fructose bisphosphate aldolase class II, fructose bisphosphate aldolase class I; EC 4.1.2.13
5. Water + Fructose 1,6-bisphosphate => β-D-fructofuranose 6-phosphate + Phosphate; catalyst: fructose-1,6-bisphosphatase; EC 3.1.3.11
6. β-D-fructofuranose 6-phosphate => β-D-Glucose 6-phosphate; catalyst: phosphoglucose isomerase; EC 5.3.1.9
7. L-Malic acid + NAD <=> NADH + Hydrogen Ion + Oxalacetic acid; catalyst: Malate dehydrogenase, cytoplasmic (c-NAD-MDH1)
8. Oxalacetic acid + Adenosine triphosphate => Adenosine diphosphate + Carbon dioxide + Phosphoenolpyruvic acid; EC 4.1.1.49
9. Phosphoenolpyruvic acid => 2-Phosphoglyceric acid + Water; catalyst: enolase
10. 2-Phosphoglyceric acid => 3-Phosphoglyceric acid
11. 3-Phosphoglyceric acid + Adenosine triphosphate => Adenosine diphosphate + Glyceric acid 1,3-biphosphate
12. NADH + Hydrogen Ion + Glyceric acid 1,3-biphosphate => D-Glyceraldehyde 3-phosphate + NAD + Phosphate; catalyst: Glyceraldehyde 3-phosphate dehydrogenase
13. 2 Hydrogen Ion + Adenosine monophosphate + Phosphoenolpyruvic acid + Phosphate => Water + Pyruvic acid + Adenosine triphosphate; catalyst: phosphoenolpyruvate synthetase; EC 2.7.9.2

References:
PMID 16915520, PMID 5338068

Pathway: Gluconeogenesis from L-Malic Acid (SMP0002413, PW002518)